Regulator: SMAD8/SMAD4
Type: complex
Organism: Homo sapiens
Identifier: SIGNOR-C206
Members: SMAD9, SMAD4

Targets:
- SMAD8/SMAD4 (complex) up-regulates RUNX2 by transcriptional regulation (indirect). PMID 27563484